Relations of Homo sapiens pyridoxaminium(1+) in HumanCyc, through Pathway Commons
These relations were computed from reaction records, so a cited paper may support only one of the underlying steps.

pyridoxaminium(1+) is produced from pyridoxamine 5'-phosphate(1-) [PMID 6380540, 14522954].